FECH (Homo sapiens): relations recorded in HumanCyc
The pairs below are inferred automatically from reactions and complexes. Any citations are for those, not for the pair itself.

FECH catalyses a step that follows the step catalysed by HMOX1 [PMID 8276824, 10467099]; HMOX2 [PMID 8276824].
FECH catalyses a step that precedes the step catalysed by COX10 [PMID 3327432, 8078902, 8276824, 9177788, 11175906, 12928484 and 1 more]; HCCS [PMID 8276824, 23150584]; HMOX1 [PMID 8276824, 10467099]; HMOX2 [PMID 8276824].